Automatic matches of the figure's words to Homo sapiens gene names (unchecked): CLEC5A, CD4, RHOA, MYD88, LSP1, SYK, RAF1, IL6, TNF, TH
Automatic matches of the figure's words to Mus musculus gene names (unchecked): Clec5a, Cd4, Tlr2, ras, Rhoa, Myd88, Lsp1, Syk, Raf1, Il6, Tnf, Th

Caption: a| The indicated pathogens express mannose-containing ligands that bind DC-specific intercellular adhesion molecule-grabbing non-integrin (DC-SIGN) and induce crosstalk with Toll-like receptors (TLRs) through RAF1 signalling. Induction of RAF1 signalling involves the participation of the LSP1–KSR1–CNK scaffolding complex and upstream activators (LARG, Ras, and RhoA) and mediates phosphorylation and acetylation of TLR-activated nuclear factor-κB (NF-κB) p65 subunit. This causes enhanced transcription of the Il10, Il12a and Il12b genes due to the enhanced DNA-binding affinity and transcriptional activity of acetylated p65. b| Helicobacter pylori binds DC-SIGN through fucose-containing lipopolysaccharide Lewis antigens and activates LSP1-dependent but RAF1-independent signalling, leading to increased IL-10, decreased IL-12 and the inhibition of TH1 cell development. c| Borrelia burgdorferi uses the salivary protein Salp15 of its tick vector to induce DC-SIGN–TLR crosstalk. Here, DC-SIGN-induced RAF1 signalling does not lead to p65 acetylation but stimulates MEK signalling, which promotes Il6 and Tnf mRNA decay and impairs nucleosome remodeling at the Il12a promoter. This divergent RAF1 pathway might be attributed to possible Salp15 binding to CD4, which might participate in the crosstalk. This DC-SIGN–TLR crosstalk does not destabilize Il10 mRNA, but, rather, IL-10 production is synergistically enhanced and leads to inhibition of DC maturation. d| In neutrophils, mycobacteria interact with a C-type lectin (possibly Clec5A) linked to immunoreceptor tyrosine-based activation motif (ITAM)-bearing DAP12. This interaction induces spleen tyrosine kinase (SYK)-dependent crosstalk with the TLR2–MYD88 (myeloid differentiation primary response protein 88) pathway, which synergistically upregulates IL-10 through sustained phosphorylation of AKT and p38 mitogen-activated protein kinase (MAPK). This decreases lung inflammation but increases the persistence of a high mycobacterial burden in a mouse lung infection model. CNK, connector enhancer of KSR; KSR1, kinase suppressor of Ras-1; LARG, leukemia-associated RhoA guanine-nucleotide-exchange factor; LSP1, leukocyte-specific protein-1.
Paper: Microbial manipulation of receptor crosstalk in innate immunity. George Hajishengallis, et al. Nat Rev Immunol. ;11(3):187-200. PMC3077082, F2
Pathway figure: Microbial manipulation of receptor crosstalk in innate immunity
